Reaction: L-Lysine + 2-Oxoglutarate <-> L-Glutamate + L-2-Aminoadipate 6-semialdehyde (SABIO-RK)

Arabidopsis thaliana: L-lysine 6-transaminase (EC 2.6.1.36).
  2-Oxoglutarate + L-Lysine => L-2-Aminoadipate 6-semialdehyde + L-Glutamate; rate law Michaelis-Menten; recombinant; pH 8, 37 °C; kcat 4.42 s^-1, Km(L-Lysine) 0.00053 M, kcat/Km(L-Lysine) 8340 M^-1 s^-1, concentration(2-Oxoglutarate) 0.05 M
Arabidopsis thaliana: L-lysine 6-transaminase (EC 2.6.1.36), DAP (Q93ZN9). Source: Divergent roles in Arabidopsis thaliana development and defense of two homologous genes, aberrant growth and death2 and AGD2-LIKE DEFENSE RESPONSE PROTEIN1, encoding novel aminotransferases (PMID 14729919).
  2-Oxoglutarate + L-Lysine => L-2-Aminoadipate 6-semialdehyde + L-Glutamate; rate law Michaelis-Menten; recombinant; pH 8, 37 °C; Km(L-Lysine) 0.0588 M, concentration(2-Oxoglutarate) 0.1 M, kcat/Km(L-Lysine) 91 M^-1 s^-1, kcat 5.33 s^-1
  2-Oxoglutarate + L-Lysine => L-Glutamate + L-2-Aminoadipate 6-semialdehyde
  L-Lysine + 2-Oxoglutarate => L-2-Aminoadipate 6-semialdehyde + L-Glutamate; rate law Michaelis-Menten; recombinant; pH 8, 37 °C; concentration(L-Lysine) 0.1 M, kcat/Km(2-Oxoglutarate) 1550 M^-1 s^-1, Km(2-Oxoglutarate) 0.00182 M, kcat 2.83 s^-1
Arabidopsis thaliana: L-lysine 6-transaminase (EC 2.6.1.36), ALD1 (Q9ZQI7). Source: Divergent roles in Arabidopsis thaliana development and defense of two homologous genes, aberrant growth and death2 and AGD2-LIKE DEFENSE RESPONSE PROTEIN1, encoding novel aminotransferases (PMID 14729919).
  2-Oxoglutarate + L-Lysine => L-Glutamate + L-2-Aminoadipate 6-semialdehyde; rate law Michaelis-Menten; recombinant; pH 8, 37 °C; concentration(L-Lysine) 0.1 M, kcat 3.75 s^-1, kcat/Km(2-Oxoglutarate) 1430 M^-1 s^-1, Km(2-Oxoglutarate) 0.00263 M